API 2
Homo sapiens, Comparative Toxicogenomics Database, MeSH C111224

Effects on cell and tissue processes:
- API 2 results in increased positive regulation of cell death, in Mammary Glands, Human, Cell Line, Tumor (PMID 25330770)
